# GJA1
Organism: Homo sapiens

Complexes listed under this subunit:
- GJA1 x12 [PDB; PDB:7xqj, PDB:7xqd, PDB:7xqg, PDB:7z1t, PDB:7z22, PDB:8xbm, PDB:7xqh, PDB:7f94]